Reaction: 6,7-Dimethyl-tetrahydropteridine (MNXM163696) + O2 (MNXM735438) + L-phenylalanine (MNXM741664) = 6,7-Dimethyl-dihydropteridine (MNXM166606) + L-tyrosine (MNXM76) + H2O (WATER)
Mass and charge balanced.
Compounds:
- 6,7-Dimethyl-tetrahydropteridine (MNXM163696; sabiorkM:25466), C8H12N4, charge 0, SMILES CC1NC2=CN=CN=C2NC1C
- O2 (MNXM735438; chebi:15379), O2, charge 0, SMILES O=O
- L-phenylalanine (MNXM741664; chebi:58095), C9H11NO2, charge 0, SMILES [NH3+][C@@H](CC1=CC=CC=C1)C(=O)[O-]
- 6,7-Dimethyl-dihydropteridine (MNXM166606; sabiorkM:26967), C8H10N4, charge 0, SMILES CC1=NC2=CN=CN=C2NC1C
- L-tyrosine (MNXM76; chebi:58315), C9H11NO3, charge 0, SMILES [NH3+][C@@H](CC1=CC=C(O)C=C1)C(=O)[O-]
- H2O (WATER; mnx:WATER), H2O, charge 0, SMILES [H]O[H]

The same reaction in each source database:
- SABIO-RK: L-Phenylalanine + O2 + 6,7-Dimethyl-tetrahydropteridine = H2O + L-Tyrosine + 6,7-Dimethyl-dihydropteridine

Names: phenylalanine 4-monooxygenase
EC numbers: 1.14.16.1 (phenylalanine 4-monooxygenase)
Source identifiers: SABIO-RK 11766
MetaNetX MNXR130777
